Organism: Homo sapiens
Source: DisGeNet, disease

Members (4):
1. NPHS2, NUP205, NUP93, XPO5

Category: NEPHROTIC SYNDROME, STEROID-RESISTANT, AUTOSOMAL RECESSIVE